Organism: Photobacterium profundum SS9
Source: RegPrecise 3
Regulator type: RNA regulatory element
Size: 3 genes in 3 operons
Method: comparative genomics reconstruction; positions are relative to the first gene's start codon

Regulated operons:
Operon tagA
  Element: TATGTAAAGGGCAAA... at -187 (score 80)
  tagA (PBPRA2288): Lipoprotein, ToxR-activated gene, TagA
Operon cbp
  Element: CACATTGTTGGCAAA... at -155 (score 59.2)
  cbp (PBPRB0312): Chitin binding protein
Operon tfoX
  Element: ACGAAACAAGGCAAA... at -225 (score 72.5)
  tfoX (PBPRA2110): Positive regulator of competence TfoX

Regulon: GEMM_RNA_motif regulon
Biological process: Second messenger response
Effector: Cyclic diguanylate
Regulator family: RF01051
Regulog: GEMM_RNA_motif - Vibrionales
